1,17-dioxo-2,3-seco-androstan-3-oyl-CoA (cpd45910) in ModelSEED biochemistry

formula C40H58N7O19P3S, charge -4, mass 1065.915; SMILES CC(=O)[C@@]1(C)[C@H](CC(=O)SCCNC(=O)CCNC(=O)[C@H](O)C(C)(C)COP(=O)([O-])OP(=O)([O-])OC[C@H]2O[C@@H](n3cnc4c(N)ncnc43)[C@H](O)[C@@H]2OP(=O)([O-])[O-])CC[C@@H]2[C@@H]1CC[C@]1(C)C(=O)CC[C@@H]21; InChIKey PCTMZJNILWRYCO-NJXRCVNLSA-J

MetaCyc CPD-23365

Formed in:
- ATP + CoA + 1,17-dioxo-2,3-seco-androstan-3-oate <=> PPi + AMP + 1,17-dioxo-2,3-seco-androstan-3-oyl-CoA (rxn59387)
Consumed in:
- Acceptor + 1,17-dioxo-2,3-seco-androstan-3-oyl-CoA <=> Donor-H2 + 1,17-dioxo-2,3-seco-androsta-4-en-3-oyl-CoA (rxn58054)